# Asfivirus dUTP diphosphatase
KEGG ortholog K26424
EC: 3.6.1.23

## Functional classification
KEGG Orthology (KO) > Brite Hierarchies > Viral protein families > Viral proteins
Enzymes > 3. Hydrolases > 3.6  Acting on acid anhydrides > 3.6.1  In phosphorus-containing anhydrides > 3.6.1.23  dUTP diphosphatase
Viral proteins > dsDNA viruses > Asfivirus

## Cross-references
GO: 0004170

## References
Yanez RJ et al. Analysis of the complete nucleotide sequence of African swine fever virus. Virology 208:249-78 (1995) doi:10.1006/viro.1995.1149
Oliveros M et al. African swine fever virus dUTPase is a highly specific enzyme required for efficient replication in swine macrophages. J Virol 73:8934-43 (1999) doi:10.1128/JVI.73.11.8934-8943.1999
